VxPx cargo-targeting to cilium

Organism: Homo sapiens
Source: Reactome R-HSA-5620916; GO: cilium assembly (GO:0060271)

A number of membrane proteins destined for the ciliary membrane are recognized by ARF4 in the trans-Golgi network, initiating the formation of a ciliary targeting complex that directs the passage of these cargo to the cilium (Mazelova et al, 2009; Geng et al, 2006; Jenkins et al, 2006; Ward et al, 2011; reviewed in Deretic, 2013). Although there is some support for the presence of a VxPx or related motif in the C-terminal tail of cargo destined for ARF4-mediated transport to the cilium, the details of this have not been definitively established and other ciliary targeting sequences have also been identified (reviewed in Deretic, 2013; Bhogaraju et al, 2013).
PMID: 16537653, 16782012, 19153612, 23945166, 23567335, 21775626

Parent pathway: Cargo trafficking to the periciliary membrane

Steps in order:

Step 1. GBF1 stimulates nucleotide exchange on ARF4
ARF4:GDP + GTP => ARF4:GTP + GDP
Compartment: cytosol
Enzyme or catalyst: GBF1(1-1859) [Golgi membrane], guanyl-nucleotide exchange factor activity
GBF1 promotes guanine nucleotide exchange on ARF4 at the Golgi membrane, activating the small GTPase and promoting its association with the Golgi membrane (Szul et al, 2007; reviewed in Deretic, 2013). Activated ARF4 at the trans-Golgi network may represent the initial sorting point for membrane proteins destined for the cilium (reviewed in Li et al, 2012).
Where:
  ARF4:GDP = complex of GDP, ARF4 {N-myristoylglycine at 2}
  ARF4:GTP = complex of GTP, ARF4 {N-myristoylglycine at 2}
PMID: 17956946, 23567335, 22389062
Leads to: step 2

Step 2. ARF4:GTP binds VxPx-motifs of membrane proteins
ARF4:GTP [cytosol] + VxPx-containing ciliary membrane proteins [Golgi membrane] => ARF4:GTP:VxPx-containing ciliary membrane proteins [Golgi membrane]
ARF4 is a small GTPase that facilitates the targeting of some membrane proteins destined for the cilium. ARF4-mediated targeting of this cargo may depend in part on a VxPx-like motif in the C-terminal tails (Deretic et al, 2005; Geng et al, 2006; Jenkins et al, 2006; Mazelova et al, 2009; Ward et al, 2011; Wang et al, 2012; reviewed in Li et al, 2012). ARF4 is the only ARF protein with a role in ciliogenesis, and its localization at the TGN positions it to act as primary sorting mechanism for membrane proteins destined for the cilium (reviewed in Deretic, 2013; Li et al, 2012). ARF4 is myristoylated at the N-terminus and is membrane-associated in its GTP-bound form (reviewed in Li et al, 2012).
Where:
  VxPx-containing ciliary membrane proteins = any of RHO, PKD1, PKD2, CNG tetramer
  CNG tetramer = complex of CNGB1, CNGA4, 2 CNGA2
  ARF4:GTP:VxPx-containing ciliary membrane proteins = complex of ARF4:GTP, VxPx-containing ciliary membrane proteins
PMID: 16537653, 16782012, 19153612, 15728366, 23567335, 21775626, 22983554, 22389062
Leads to: step 3

Step 3. ASAP1 dimer binds membrane proteins
ARF4:GTP:VxPx-containing ciliary membrane proteins [Golgi membrane] + ASAP1 dimer [cytosol] => ASAP1 dimer: ARF4:GTP:VxPx-containing ciliary membrane proteins [Golgi membrane]
ASAP1 is a dimeric ARF GTPase activating protein (GAP) and scaffolding protein that is recruited to the trans-Golgi network (TGN) through interactions with activated ARF4, PI(4,5)P2 and acidic phospholipids (Brown et al, 1998; Che et al, 2005; Nie et al, 2006). Once at the TGN, ASAP1 forms a tripartite complex with ARF4 and ciliary cargo, possibly by interacting with a putative C-terminal FR targeting motif present in a number of membrane proteins destined for the cilium, although this remains to be conclusively demonstrated (Corbit et al, 2005; Wang et al, 2012; reviewed in Bhogaraju et al, 2013). In addition to its role as an ARF GAP, ASAP1 also scaffolds the recruitment of a number of other proteins required for ciliary targeting, including RAB11 and the RAB11 effector FIP3 (Mazelova et al, 2009; Inoue et al, 2008; reviewed in Deretic 2013).
Where:
  ASAP1 dimer = complex of 2 ASAP1
  ASAP1 dimer: ARF4:GTP:VxPx-containing ciliary membrane proteins = complex of ARF4:GTP:VxPx-containing ciliary membrane proteins, ASAP1 dimer
PMID: 19153612, 18685082, 23945166, 9819391, 16136078, 16431365, 23567335, 22983554, 16038802
Leads to: step 4

Step 4. ASAP1 recruits RAB11FIP3 and RAB11 to the ciliary targeting complex
RAB11FIP3 dimer [cytosol] + ASAP1 dimer: ARF4:GTP:VxPx-containing ciliary membrane proteins [Golgi membrane] + RAB11A:GTP [cytosol] => RAB11A:GTP:RAB11FIP3 dimer:ASAP1 dimer:ARF4:GTP:VxPx-containing ciliary membrane proteins [Golgi membrane]
Recruitment of ASAP1 to the TGN facilitates the subsequent recruitment of both RAB11A and the RAB11 effector protein FIP3 to the ciliary targeting complex. RAB11FIP3 functions as a homodimer and can bind simultaneously to RAB11 and ARF4 through its C-terminal region (Inoue et al, 2008; Mazelova et al, 2009; Wang et al, 2012; Shiba et al, 2006; Eathiraj et al, 2006; Schonteich et al, 2007). RAB11FIP3 also interacts with the BAR domain of ASAP1 and in this way may play a role in stimulating the ARF GAP activity of ASAP1, promoting the inactivation ARF4 and its subsequent dissociation from the TGN (Inoue et al, 2008; reviewed in Deretic, 2013).
Where:
  RAB11FIP3 dimer = complex of 2 RAB11FIP3
  RAB11A:GTP = complex of GTP, RAB11A
  RAB11A:GTP:RAB11FIP3 dimer:ASAP1 dimer:ARF4:GTP:VxPx-containing ciliary membrane proteins = complex of RAB11FIP3 dimer, ASAP1 dimer: ARF4:GTP:VxPx-containing ciliary membrane proteins, RAB11A:GTP
PMID: 18685082, 19153612, 17030804, 17628206, 23567335, 22983554, 17007872
Leads to: step 5

Step 5. ASAP1 stimulates GTPase activity of ARF4
RAB11A:GTP:RAB11FIP3 dimer:ASAP1 dimer:ARF4:GTP:VxPx-containing ciliary membrane proteins [Golgi membrane] + H2O [cytosol] => ARF4:GDP [cytosol] + RAB11A:GTP:RAB11FIP3 dimer:ASAP1 dimer:VxPx-containing ciliary membrane proteins [Golgi membrane] + Pi [cytosol]
Enzyme or catalyst: RAB11A:GTP:RAB11FIP3 dimer:ASAP1 dimer:ARF4:GTP:VxPx-containing ciliary membrane proteins [Golgi membrane], GTPase activity (active unit: ARF4 {N-myristoylglycine at 2}) (EC 3.6.5.-)
Recruitment of RAB11FIP3 to the trans-Golgi network (TGN) simulates ASAP1 to activate the ARF4 GTPase activity, causing the hydrolysis of GTP and the release of ARF4:GDP from the Golgi membrane (Mazelova et al, 2009; Inoue et al, 2008; reviewed in Deretic, 2013).
Where:
  RAB11A:GTP:RAB11FIP3 dimer:ASAP1 dimer:VxPx-containing ciliary membrane proteins = complex of RAB11FIP3 dimer, RAB11A:GTP, VxPx-containing ciliary membrane proteins, ASAP1 dimer
PMID: 19153612, 18685082, 23567335
Leads to: step 6

Step 6. RAB3IP and RAB8A bind to the ciliary targeting complex
RAB11A:GTP:RAB11FIP3 dimer:ASAP1 dimer:VxPx-containing ciliary membrane proteins [Golgi membrane] + RAB3IP:RAB8A:GDP [cytosol] => RAB8A:GDP:RAB3IP:RAB11A:GTP:FIP3 dimer:ASAP1 dimer:VxPx-containing ciliary membrane proteins [Golgi membrane]
RAB8A is another small GTPase that is required for ciliogenesis. RAB8A is recruited to the ciliary targeting complex at the trans-Golgi network (TGN) through interactions of the RAB8A guanine nucleotide exchange factor (GEF) RAB3IP (also known as RABIN8) with ASAP1 and RAB11 (Wang et al, 2012; Westlake et al, 2011; Feng et al, 2012; reviewed in Deretic, 2013). RAB8A is recruited in the inactive GDP bound form, and is activated at the TGN by RAB3IP in a RAB11A-dependent fashion (Hatulla et al, 2002; Knodler et al, 2010; Westlake et al, 2012; Wang et al, 2012; Feng et al, 2012).
Where:
  RAB3IP:RAB8A:GDP = complex of RAB3IP, RAB8A:GDP
  RAB8A:GDP = complex of GDP, RAB8A
  RAB8A:GDP:RAB3IP:RAB11A:GTP:FIP3 dimer:ASAP1 dimer:VxPx-containing ciliary membrane proteins = complex of RAB3IP, RAB11A:GTP:RAB11FIP3 dimer:ASAP1 dimer:VxPx-containing ciliary membrane proteins, RAB8A:GDP
PMID: 21273506, 22433857, 20308558, 12221131, 23567335, 22983554
Leads to: step 7

Step 7. RAB3IP stimulates nucleotide exchange on RAB8A
RAB8A:GDP:RAB3IP:RAB11A:GTP:FIP3 dimer:ASAP1 dimer:VxPx-containing ciliary membrane proteins [Golgi membrane] + GTP [cytosol] => GDP [cytosol] + RAB8A:GTP:RAB3IP:RAB11A:GTP:RAB11FIP3 dimer:ASAP1 dimer:VxPx-containing ciliary membrane proteins [Golgi membrane]
Enzyme or catalyst: RAB8A:GDP:RAB3IP:RAB11A:GTP:FIP3 dimer:ASAP1 dimer:VxPx-containing ciliary membrane proteins [Golgi membrane], guanyl-nucleotide exchange factor activity (active unit: RAB3IP)
Once recruited to the ciliary targeting complex, RAB3IP/RABIN8 stimulates nucleotide exchange on RAB8A. Activated RAB8A is required for ciliogenesis and plays a role in mediating vesicle docking at the basal body, providing both lipid and protein content to the emerging cilium (Hattula et al, 2002; Knodler et al, 2010; Nachury et al, 2007; Wang et al, 2012; Westlake et al, 2011; Yoshimura et al, 2007; reviewed in Deretic, 2013; Sung and Leroux, 2013).
Where:
  RAB8A:GTP:RAB3IP:RAB11A:GTP:RAB11FIP3 dimer:ASAP1 dimer:VxPx-containing ciliary membrane proteins = complex of RAB3IP, RAB11A:GTP:RAB11FIP3 dimer:ASAP1 dimer:VxPx-containing ciliary membrane proteins, RAB8A:GTP
  RAB8A:GTP = complex of GTP, RAB8A
PMID: 21273506, 17574030, 17646400, 20308558, 12221131, 23567335, 24296415, 22983554
Leads to: step 8

Step 8. Cargo-carrying vesicles bud from the TGN
RAB8A:GTP:RAB3IP:RAB11A:GTP:RAB11FIP3 dimer:ASAP1 dimer:VxPx-containing ciliary membrane proteins [Golgi membrane] => ASAP1 dimer:RAB11A:GTP:RAB11FIP3 dimer:PKD2, RHO, PKD1, 2xCNGA2:CNGA4:CNGB1:RAB3IP:RAB8A:GTP [Golgi-associated vesicle membrane]
Membrane budding at the trans-Golgi network is promoted at least in part by the BAR domain of ASAP1, which is involved in sensing and inducing membrane curvature as well as providing the recognition site for small GTPases (Nie et al, 2006; Jian et al, 2009; Inoue et al, 2008; reviewed in Masuda et al, 2010). Oligomerization between ASAP1 and RAB11FIP3 may contribute to coat formation on vesicles budding from the TGN and destined for the plasma or ciliary membrane (Inoue et al, 2008; Mazelova et al, 2009; reviewed in Deretic, 2013).
Where:
  ASAP1 dimer:RAB11A:GTP:RAB11FIP3 dimer:PKD2, RHO, PKD1, 2xCNGA2:CNGA4:CNGB1:RAB3IP:RAB8A:GTP = complex of RAB3IP, ASAP1 dimer:RAB11A:GTP:RAB11FIP3 dimer:PKD2, RHO, PKD1, 2xCNGA2:CNGA4:CNGB1, RAB8A:GTP
  ASAP1 dimer:RAB11A:GTP:RAB11FIP3 dimer:PKD2, RHO, PKD1, 2xCNGA2:CNGA4:CNGB1 = complex of RAB11FIP3 dimer, RAB11A:GTP, PKD2, RHO, PKD1, 2xCNGA2:CNGA4:CNGB1, ASAP1 dimer
  PKD2, RHO, PKD1, 2xCNGA2:CNGA4:CNGB1 = any of RHO, PKD1, 2xCNGA2:CNGA4:CNGB1, PKD2
  2xCNGA2:CNGA4:CNGB1 = complex of 2 CNGA2, CNGA4, CNGB1
PMID: 19017632, 20083215, 18685082, 19153612, 16431365, 23567335
Leads to: step 9

Step 9. The exocyst complex binds to RAB3IP in the ciliary targeting complex
ASAP1 dimer:RAB11A:GTP:RAB11FIP3 dimer:PKD2, RHO, PKD1, 2xCNGA2:CNGA4:CNGB1:RAB3IP:RAB8A:GTP [Golgi-associated vesicle membrane] + exocyst complex [cytosol] => exocyst complex:RAB8A:GTP:RAB3IP:RAB11:GTP:RAB11FIP3 dimer:ASAP1 dimer:VxPx-containing ciliary membrane proteins [Golgi-associated vesicle membrane]
RAB3IP interacts directly with the EXOC6/SEC15 component of the exocyst, recruiting this membrane-targeting complex to the Golgi-derived vesicles (Feng et al, 2012; reviewed in Deretic, 2013). The exocyst is an octameric complex with roles in tethering and fusion of secretory vesicles with target membranes. A number of the exocyst components have been shown to be localized to the ciliary base and/or to be required for ciliogenesis. Consistent with this, IQCB1/NPHP5, a component of the basal body, has been shown to interact with members of the exocyst complex (Wu et al, 2005; Rogers et al, 2004; Zuo et al, 2009; Feng et al, 2012; Sang et al, 2011; reviewed in Das and Guo, 2011; Heider and Munson, 2012).
Where:
  exocyst complex = complex of EXOC2, EXOC3, EXOC7, EXOC1, EXOC5(2-708), EXOC6, EXOC8, EXOC4(1-974)
  exocyst complex:RAB8A:GTP:RAB3IP:RAB11:GTP:RAB11FIP3 dimer:ASAP1 dimer:VxPx-containing ciliary membrane proteins = complex of ASAP1 dimer:RAB11A:GTP:RAB11FIP3 dimer:PKD2, RHO, PKD1, 2xCNGA2:CNGA4:CNGB1:RAB3IP:RAB8A:GTP, exocyst complex
PMID: 22420621, 15158452, 22433857, 16155582, 23567335, 21565611, 19297529, 21550243
Leads to: step 10

Step 10. VxPx-containing ciliary membrane proteins translocate to the ciliary membrane
exocyst complex:RAB8A:GTP:RAB3IP:RAB11:GTP:RAB11FIP3 dimer:ASAP1 dimer:VxPx-containing ciliary membrane proteins [Golgi-associated vesicle membrane] => VxPx-containing ciliary membrane proteins [ciliary membrane]
Exocyst-mediated fusion of the Golgi-derived vesicle delivers the VxPx-containing membrane proteins to the ciliary membrane, although the precise mechanisms remain to be worked out (Mazelova et al, 2009; Wang et al, 2012; reviewed in Sung and Leroux, 2013). Vesicles carrying membrane proteins destined for the cilium may fuse at the periciliary membrane at the base of the cilium and deliver cargo to the IFT system. Ciliary membrane proteins may also diffuse laterally into the periciliary membrane after fusion of vesicles with the plasma membrane (reviewed in Hsiao et al, 2012; Sung and Leroux, 2013). Although not depicted in this reaction, there is evidence that some of the protein-protein interactions of the ciliary-targeting complex may persist into the periciliary or ciliary membrane region (Wang et al, 2012).
PMID: 19454479, 23351793, 24296415, 22983554

Members (21): ARF4, ASAP1, CNGA2, CNGA4, CNGB1, EXOC1, EXOC2, EXOC3, EXOC4, EXOC5, EXOC6, EXOC7, EXOC8, GBF1, PKD1, PKD2, RAB11A, RAB11FIP3, RAB3IP, RAB8A, RHO